Regulon: Glycine regulon
Organism: Vibrio salmonicida LFI1238
Source: RegPrecise 3
Regulator type: RNA regulatory element
Size: 1 genes in 1 operons
Method: comparative genomics reconstruction; positions are relative to the first gene's start codon
Biological process: Glycine metabolism
Effector: Glycine
Regulator family: RF00504
Regulog: Glycine - Vibrionales

Regulated operons:
- glyP. Element: TGAAGACTGCAGGAG... at -309 (score 35.5); TCTGGAGAGAGTCGT... at -193 (score 62.1). Genes: glyP (VSAL_I1796): Sodium/glycine symporter GlyP.
